Caption: Environmental sources of ROS. F. nucleatum populates the oral biofilm alongside streptococci. As lactic acid bacteria, oral streptococci convert glucose to pyruvate through the EMP pathway. In the absence of O2, pyruvate is converted to lactate by lactate dehydrogenase, a reaction that recycles NADH to NAD+. In the presence of O2 and HPO32-, pyruvate is oxidized to acetyl-phosphate by pyruvate oxidase, producing CO2 and H2O2 as byproducts. H2O2 is also a byproduct of the O2-dependent oxidation of lactate to pyruvate by lactate oxidase. H2O2 reacts with Fe2+ to form Fe3+, -OH, and the highly potent oxidant, •OH. Adventitious electron transfer from reduced endogenous flavoproteins to O2 is also a potential source of H2O2. Finally, activated immune cells can produce reactive oxidants, O2-•, and HOCl through the action of NADPH oxidase and myeloperoxidase
Paper: Fusobacterium nucleatum: strategies for adapting to aerobic stress. Alexandra K. McGregor, et al. J Bacteriol. 2025 Jul;207(7). PMC12288474, F1
Pathway figure: Environmental sources of ROS
